Organism: Rattus norvegicus
Source: Phospho.ELM

Substrates and sites (1):
- ENSRNOP00000048410: S275 APIEQLARQGSFRGFPALSQK; S294 QKMSPFKRQLSLRINELPSTM; PMID 16105844, 17022975

Kinase or kinase group: CaM-KI alpha
